YY1 regulation of PD-L1: Transcriptional
Regulation of PD-L1 Expression by YY1 in Cancer: Therapeutic Efficacy of Targeting YY1. Ana Dillen, et al. Cancers (Basel). 2024 Mar;16(6). PMC10968822, F6

YY1 regulation of PD-L1: Transcriptional. YY1 regulates PD-L1 transcriptionally through binding to the promoter region found on the PD-L1 CD274 gene. It is also regulated via the p38/MAPK/JNK pathway which upregulates YY1. This causes increased YY1 binding to the PD-L1 promoter and an increase in PD-L1 expression. This interaction leads to cancer progression and T-cell exhaustion of tumor-infiltrating lymphocytes. The red and blue lines represent the DNA helix

Text mining of the figure suggests these Homo sapiens genes: MAP2K4, MAP2K7, MAP2K3, CRK, MAPK14, MAPK1, AIMP2, GRAP2, AHSA1, POLDIP2, MAPK11, MAPK12, MAPK13, MAPK8, MAPK9, MAPK10, YY1, CD274
